Notch Signaling Pathway Interfering as a Possible Asthma Treatment: A Narrative Review
Notch Signaling Pathway Interfering as a Possible Asthma Treatment: A Narrative Review. Jingya Wang, et al. J Asthma Allergy. 2025;18(NA). PMC11932036, F1

The operating mechanism of the Notch signaling pathway

Automatic matches of the figure's words to Homo sapiens gene names (unchecked): NOTCH1, NOTCH4, NOTCH2, NOTCH3, HEY
